STXBP4 (syntaxin binding protein 4)
Signalling relations curated in SPIKE. Organism: Homo sapiens.

- Upstream: ATM regulates (effect not stated) STXBP4 by phosphorylation [Matsuoka 2007, PMID 17525332]
- Interacts with: ATN1 (IP) [PMID 16713569]